Protein-nitrosothiol-L-alanine (cpd36109) in ModelSEED biochemistry

formula C3H5N2O2R2S, charge 1; SMILES *[NH2+][C@@H](CSN=O)C(*)=O

Synonyms: NO-L-cysteine residue; S-nitroso-L-cysteine residue; S-nitrosyl-L-cysteine residue; a [protein] 3-nitrosothio-L-alanine

MetaCyc Protein-nitrosothiol-L-alanine; ChEBI 149494

Formed in:
- O2 + NO + PROT-CYS <=> H+ + O2- + Protein-nitrosothiol-L-alanine (rxn43260)
Consumed in:
- GSH + Protein-nitrosothiol-L-alanine <=> PROT-CYS (rxn45257)